Sphingomyelin phosphodiesterase activity involved in viral entry (Human-Sars-Cov-2)
GO-CAM causal activity model. Organism: Homo sapiens.
Gene products: ACE2, NPC2, SMPD1

Activities in causal order:
1. sphingomyelin phosphodiesterase activity, enabled by SMPD1 [direct assay: PMID 33163980]
   part of: ceramide biosynthetic process [PMID 33163980]
   provides input for step 5 (SMPD1 sphingomyelin phosphodiesterase activity) [direct assay: PMID 33163980]; step 2 (SMPD1 sphingomyelin phosphodiesterase activity) [direct assay: PMID 33163980]

2. sphingomyelin phosphodiesterase activity, enabled by SMPD1 [direct assay: PMID 33163980]
   occurs in: lysosome [PMID 33163980]
   part of: ceramide biosynthetic process [PMID 33163980]
   directly positively regulates (+) step 3 (NPC2 cholesterol transfer activity) [direct assay: PMID 33163980]

3. cholesterol transfer activity, enabled by NPC2 [direct assay: PMID 25339683]
   occurs in: lysosome [PMID 25339683]
   part of: cholesterol efflux [PMID 25339683]

4. virus receptor activity, enabled by ACE2 [direct assay: PMID 33163980]
   occurs in: plasma membrane [PMID 33163980]
   part of: symbiont entry into host cell [PMID 33163980]
   directly positively regulates (+) step 5 (SMPD1 sphingomyelin phosphodiesterase activity) [direct assay: PMID 33163980]

5. sphingomyelin phosphodiesterase activity, enabled by SMPD1 [direct assay: PMID 33163980]
   occurs in: extracellular region [PMID 33163980]
   part of: ceramide biosynthetic process [PMID 33163980]
   positively regulates (+) step 6 (symbiont entry into host cell) [direct assay: PMID 33163980]

6. symbiont entry into host cell
   input: Severe acute respiratory syndrome coronavirus 2 [PMID 33163980]
   occurs in: host cell plasma membrane [PMID 33163980]